MNXR109529: acetaldehyde hydro-lyase

Reaction: acetylene + H2O = acetaldehyde
Mass and charge balanced.
EC numbers: 4.2.1.112 (acetylene hydratase)

The same reaction in each source database:
- KEGG R05380 (acetaldehyde hydro-lyase): Acetaldehyde <=> Acetylene + H2O
- MetaCyc R141-RXN: acetylene + H2O => acetaldehyde
- Rhea 17885: acetaldehyde = acetylene + H2O
- ModelSEED rxn03681 (acetaldehyde hydro-lyase; AH; R05380; acetaldehyde hydro-lyase (acetylene-forming); acetylene hydratase): Acetaldehyde = H2O + Ethyne
